Sat1 (MGI:MGI:98233)
Organism: Mus musculus
Type: Gene Ontology causal activity model

Annotated activities:
- Sat1 acts causally upstream of or within regulation of cell population proliferation (occurs in intestine) [PMID 17371273]
- Sat1 acts causally upstream of or within spermine catabolic process [PMID 12141946]